valopb (ZFIN:ZDB-GENE-040724-41)
Organism: Danio rerio
Type: Gene Ontology causal activity model

Annotated activities:
- valopb has photoreceptor activity [direct assay: PMID 18036148]